# TSHB
Organism: Homo sapiens

Complexes listed under this subunit:
- TSH: CGA, TSHB [CellChatDB, CellPhoneDB, ComplexPortal, Guide2Pharma, SIGNOR; PMID 14755292, 29935915]